Tnfrsf18 (MGI:MGI:894675)
GO-CAM causal activity model. Organism: Mus musculus.

Other statements:
- Tnfrsf18 (located in external side of plasma membrane (part of CD4-positive, alpha-beta T cell)) [direct assay: PMID 16227984]
- Tnfrsf18 (located in external side of plasma membrane (part of T cell)) [direct assay: PMID 16769892]